Curated chemical-gene interactions, Comparative Toxicogenomics Database
Organism: Homo sapiens

The compound results in increased activity of protein:
- HSF1 (PMID 34170685)

Compound: iron(III) meso-tetramesitylporphyrin (MeSH C547334)
